A compound

[Properties]
Sequence: Ala Cys Asp Thr Ala Thr Cys Val Thr His Arg Leu Ala Gly Leu Leu Ser Arg Ser Gly Gly Val Val Lys Asn Asn Phe Val Pro Thr Asn Val Gly Ser Lys Ala Phe-NH2 (Disulfide bridge: 2-7)
Type: Peptide
Organism: Homo sapiens

[Pathways]
Hormone signaling (map04081)

[Classification]
Bioactive peptides > Calcium-regulating peptides > Thyroid peptide hormone

The compound described above: Calcitonin gene-related peptide 1
KEGG compound C16125
Also called: Calcitonin-related polypeptide alpha; alpha-CGRP

[Cross-references]
PubChem: 47205435
ChEBI: 80337
NIKKAJI: J294.530D
